Interleukins and Ischemic Stroke
Interleukins and Ischemic Stroke. Hua Zhu, et al. Front Immunol. 2022;13:828447. PMC8841354, F4

Pro-inflammatory ILs in ischemic stroke. After ischemic stroke, IL-1β aggravates cerebral infarction injury by polarization of microglia/macrophages to M1 phenotype, BBB dysfunction, and apoptosis. IL-6 activates the JAK/STAT pathway to promote the expression of pro-cytokines. IL-8 promotes the activation and infiltration of neutrophils into cerebral infarction. IL-12 promotes the expression of chemokines and pro-inflammatory mediators, promotes apoptosis, exerting a pro-inflammatory effect. IL-15 increases the number of CD4+, CD8+, and NK cells. IL-16 activates CD4+ cells and increases the levels of TNF-α, IL-1, and IL-6. IL-18 promotes the polarization of microglia/macrophages to the M1 phenotype and enhances the pro-inflammatory response. IL-20 promotes the expression of pro-inflammatory cytokines of MCP-1 and glia pro-inflammatory cytokines. IL-23/17 activates Th17 cells, which secrete IL-17 to increase the number of T cells, macrophages, and DC cells.

Automatic matches of the figure's words to Homo sapiens gene names (unchecked): JAK1, JAK2, JAK3, TYK2, SOAT1, STAT1, STAT2, STAT3, STAT4, STAT6, STAT5A, STAT5B, CXCL10, CXCL11, CXCL12, CXCL13, CXCL14, CXCL9, PF4, CXCL1, CXCL2, CXCL3, CXCL5, CXCL6, CXCL8, PPBP, CD8A, CD8B, CD4, TNF, IL11, IL37, IL23A, RPL17, TPGS2, IGKV2D-14, DCT
